microRNA: hsa-miR-373-5p
Species: Homo sapiens
Database: miRTarBase
Content: experimentally tested microRNA to target interactions; genes are those of the organism named

Weak evidence from HITS-CLIP, PMID 19536157 (33):
- ADAMTS17 (ADAM metallopeptidase with thrombospondin type 1 motif 17)
- B4GALNT3 (beta-1,4-N-acetyl-galactosaminyltransferase 3)
- BKGD (beta-keto-L-gulonate decarboxylase)
- COQ10B (coenzyme Q10B)
- CRAMP1 (cramped chromatin regulator 1)
- CYBRD1 (cytochrome b reductase 1)
- FBXO31 (F-box protein 31)
- FNDC3B (fibronectin type III domain containing 3B)
- GRIN2A (glutamate ionotropic receptor NMDA type subunit 2A)
- HMBOX1 (homeobox containing 1)
- KCNK5 (potassium two pore domain channel subfamily K member 5)
- KCNS2 (potassium voltage-gated channel modifier subfamily S member 2)
- KLHL36 (kelch like family member 36)
- LYRM7 (LYR motif containing 7)
- MOGAT1 (monoacylglycerol O-acyltransferase 1)
- MTF1 (metal regulatory transcription factor 1)
- NDUFV3 (NADH:ubiquinone oxidoreductase subunit V3)
- NUDT16 (nudix hydrolase 16)
- OLR1 (oxidized low density lipoprotein receptor 1)
- PDP2 (pyruvate dehydrogenase phosphatase catalytic subunit 2)
- PHF7 (PHD finger protein 7)
- PKDREJ (polycystin family receptor for egg jelly)
- RIMBP2 (RIMS binding protein 2)
- RPF2 (ribosome production factor 2 homolog)
- SCOC (short coiled-coil protein)
- SH3D19 (SH3 domain containing 19)
- SIRPB2 (signal regulatory protein beta 2)
- SYDE2 (synapse defective Rho GTPase homolog 2)
- TRABD2A (TraB domain containing 2A)
- TRIM66 (tripartite motif containing 66)
- UNC80 (unc-80 subunit of NALCN channel complex)
- USF3 (upstream transcription factor family member 3)
- WIPF2 (WAS/WASL interacting protein family member 2)

Weak evidence from HITS-CLIP, PMID 21572407 (1):
- GLRX2 (glutaredoxin 2)

Weak evidence from HITS-CLIP, PMID 23313552 (32):
- BACE2 (beta-secretase 2)
- C5AR2 (complement C5a receptor 2)
- CDC73 (cell division cycle 73)
- CENPL (centromere protein L)
- CHST2 (carbohydrate sulfotransferase 2)
- CLPB (ClpB family mitochondrial disaggregase)
- COX18 (cytochrome c oxidase assembly factor COX18)
- EXOSC2 (exosome component 2)
- FNBP1 (formin binding protein 1)
- GABPB1 (GA binding protein transcription factor subunit beta 1)
- HEATR5A (HEAT repeat containing 5A)
- KLHL27 (kelch like family member 27)
- LARS1 (leucyl-tRNA synthetase 1)
- LYZ (lysozyme)
- MCM10 (minichromosome maintenance 10 replication initiation factor)
- MITF (melanocyte inducing transcription factor)
- MXRA7 (matrix remodeling associated 7)
- NAA30 (N-alpha-acetyltransferase 30, NatC catalytic subunit)
- NIP7 (nucleolar pre-rRNA processing protein NIP7)
- NXN (nucleoredoxin)
- ORC1 (origin recognition complex subunit 1)
- PLA2G2C (phospholipase A2 group IIC)
- RNF38 (ring finger protein 38)
- SGSM2 (small G protein signaling modulator 2)
- SUGP1 (SURP and G-patch domain containing 1)
- TBC1D15 (TBC1 domain family member 15)
- TES (testin LIM domain protein)
- TMEM184C (transmembrane protein 184C)
- TNFRSF13C (TNF receptor superfamily member 13C)
- TSPAN6 (tetraspanin 6)
- VMA12 (vacuolar ATPase assembly factor VMA12)
- ZNF174 (zinc finger protein 174)

Weak evidence from HITS-CLIP, PMID 23706177 (1):
CPM

Weak evidence from HITS-CLIP, PMID 23824327 (159):
KIF1B, UTP6, PIK3C2A, FBXL2, TRMT10C, KLHL25, RRAGC, SLC24A4, TMEM154, HAPSTR1, PTGDR2, MMAB, CCN6, ENSA, TMEM44, CHRM3, PCLAF, ZNF34, BCL2L15, FEM1B, GOLGA3, CHAF1B, PKP1, RAD51, PARP2,
PSMD1, LIPG, ZNF285, GLTP, PAG1, RAD51L3-RFFL, MYADM, JRKL, CARHSP1, WDR31, PHAX, EIF4E, SRCAP, AAK1, FAM117B, DRC2, ZNF554, SGTB, COQ7, MELK, INTS7, TFDP2, CYTIP, RABGAP1L, SKI,
CASTOR2, RSBN1L, NPHP1, DHODH, UQCRB, ANAPC16, SLC19A3, ZBTB7A, DCLK3, ZNF426, DEFB105A, SPC24, FAXC, ELAVL4, EIF2S3, DCUN1D2, PRR11, DDX19B, OTUD7B, PTBP3, ATP5F1A, RFFL, NUDT3, SLC39A9, FLYWCH2,
ATIC, OSTF1, ZFP14, ATXN3, TTPAL, C1orf210, LZIC, FGF5, ARPC2, SLC35E2A, RHCG, ARHGEF39, KLHDC8A, POLR3K, ZNF576, ZSWIM1, STK17B, ZBTB3, RAB13, CCDC121, SPIRE2, BORCS5, VLDLR, PHLDA3, ZNF321P,
PAK4, EMCN, TTC31, CMBL, STOML1, NDUFB5, SHE, TMEM132B, CHST6, SGSM1, RPL3L, TLN1, DFFA, YIPF4, SLC4A1, C22orf39, FREM2, TIPE1, CFAP418, PARD6B, DLEU1, CWF19L1, ZBED1, FPR2, SLC28A1,
MYOZ3, TGIF1, SHMT1, RPL37, SLCO3A1, CHCHD5, UTP20, SMS, GJD3, ZNF445, BCLAF3, DEFB105B, WDR5B, HIF1AN, EDEM1, SP4, GCLM, CCS, CLSPN, IFTAP, MPV17L, SIM2, MTX3, TXNL1, TRIB1,
PIGO, TM4SF20, ATF7IP2, FAM9B, EHD4, NFKBID, PAICS, CD3D, CYCS

Weak evidence from HITS-CLIP, PMID 24906430 (3):
- TANGO2 (transport and golgi organization 2 homolog)
- ANGPT4 (angiopoietin 4)
- SPRYD4 (SPRY domain containing 4)

Weak evidence from HITS-CLIP, PMID 27418678 (7):
- GNPTAB (N-acetylglucosamine-1-phosphate transferase subunits alpha and beta)
- HSD17B12 (hydroxysteroid 17-beta dehydrogenase 12)
- OTULIN (OTU deubiquitinase with linear linkage specificity)
- POFUT4 (protein O-fucosyltransferase 4)
- TLCD5 (TLC domain containing 5)
- TRPS1 (transcriptional repressor GATA binding 1)
- ZNF446 (zinc finger protein 446)

Weak evidence from PAR-CLIP, HITS-CLIP, PMID 21572407 (1):
- PLCXD1 (phosphatidylinositol specific phospholipase C X domain containing 1)

Weak evidence from PAR-CLIP, PMID 20371350 (16):
- LSM14A (LSM14A mRNA processing body assembly factor)
- TUBB2A (tubulin beta 2A class IIa)
- PLEKHA1 (pleckstrin homology domain containing A1)
- CEBPB (CCAAT enhancer binding protein beta)
- ZMAT3 (zinc finger matrin-type 3)
- PLEKHG3 (pleckstrin homology and RhoGEF domain containing G3)
- STAT2 (signal transducer and activator of transcription 2)
- RNPS1 (RNA binding protein with serine rich domain 1)
- TMPO (thymopoietin)
- SINHCAF (SIN3-HDAC complex associated factor)
- TRMT112 (tRNA methyltransferase activator subunit 11-2)
- DCAF17 (DDB1 and CUL4 associated factor 17)
- CHMP3 (charged multivesicular body protein 3)
- RNF103-CHMP3 (RNF103-CHMP3 readthrough)
- C11orf24 (chromosome 11 open reading frame 24)
- RPS16 (ribosomal protein S16)

Weak evidence from PAR-CLIP, PMID 21572407 (22):
- AMOT (angiomotin)
- ITGA2 (integrin subunit alpha 2)
- VPS37A (VPS37A subunit of ESCRT-I)
- CFAP97D1 (CFAP97 domain containing 1)
- ACVR1B (activin A receptor type 1B)
- FBXO28 (F-box protein 28)
- IKZF3 (IKAROS family zinc finger 3)
- ELAVL2 (ELAV like RNA binding protein 2)
- ZNF860 (zinc finger protein 860)
- TCF7L2 (transcription factor 7 like 2)
- ZNF24 (zinc finger protein 24)
- GAPVD1 (GTPase activating protein and VPS9 domains 1)
- ERCC1 (ERCC excision repair 1, endonuclease non-catalytic subunit)
- NFATC2IP (nuclear factor of activated T cells 2 interacting protein)
- CSE1L (chromosome segregation 1 like)
- TNRC6A (trinucleotide repeat containing adaptor 6A)
- LAMC1 (laminin subunit gamma 1)
- BAMBI (BMP and activin membrane bound inhibitor)
- RNF115 (ring finger protein 115)
- DCTN6 (dynactin subunit 6)
- ARHGAP12 (Rho GTPase activating protein 12)
- QTRT2 (queuine tRNA-ribosyltransferase accessory subunit 2)

Weak evidence from PAR-CLIP, PMID 22012620 (33):
HOOK3, LPP, PARP15, SEC14L5, DNTTIP2, CYP20A1, CDK6, IFRD1, SULT1B1, SEC22C, SUZ12, H3C6, MCM4, LIMA1, CNGB1, DROSHA, DCDC2, OMD, PSMG1, POU5F1B, RNF20, KLF2, FAR2, ERI1, ZNF878,
UCHL3, MAPK8, TXNDC16, RAD23B, GDE1, MAP7, AMOTL1, LSM8

Weak evidence from PAR-CLIP, PMID 22100165 (8):
- ADH5 (alcohol dehydrogenase 5 (class III), chi polypeptide)
- CACNG8 (calcium voltage-gated channel auxiliary subunit gamma 8)
- MCM9 (minichromosome maintenance 9 homologous recombination repair factor)
- NCOA4 (nuclear receptor coactivator 4)
- POFUT3 (protein O-fucosyltransferase 3)
- PTPRN2 (protein tyrosine phosphatase receptor type N2)
- S1PR2 (sphingosine-1-phosphate receptor 2)
- TOM1L2 (target of myb1 like 2 membrane trafficking protein)

Weak evidence from PAR-CLIP, PMID 22291592 (5):
OXGR1, TECPR1, PRXL2C, POLR1F, PARVB

Weak evidence from PAR-CLIP, PMID 23446348 (7):
EIF1AX ZNF223 SLC38A9 SMAD4 NAA50 GUCD1 ASH2L

Weak evidence from PAR-CLIP, PMID 23592263 (3):
CDKN1A, HNRNPF, ARID5B

Weak evidence from PAR-CLIP, PMID 24398324 (1):
RPL37A

Weak evidence from PAR-CLIP, PMID 26701625 (4):
- MON2 (MON2 regulator of endosome-to-Golgi trafficking)
- CCSER2 (coiled-coil serine rich protein 2)
- AGTRAP (angiotensin II receptor associated protein)
- BCL2L1 (BCL2 like 1)

Weak evidence from PAR-CLIP, PMID 27292025 (35):
- RHD (Rh blood group D antigen)
- STMP1 (short transmembrane mitochondrial protein 1)
- GPR37L1 (G protein-coupled receptor 37 like 1)
- ZNF157 (zinc finger protein 157)
- OCIAD2 (OCIA domain containing 2)
- FBXO47 (F-box protein 47)
- TMEM65 (transmembrane protein 65)
- RBM23 (RNA binding motif protein 23)
- PDF (peptide deformylase, mitochondrial)
- GEMIN6 (gem nuclear organelle associated protein 6)
- IFT54 (intraflagellar transport 54)
- PPFIBP1 (PPFIB scaffold protein 1)
- BROX (BRO1 domain and CAAX motif containing)
- VHL (von Hippel-Lindau tumor suppressor)
- SUGT1 (SGT1 assembly cochaperone of MIS12 kinetochore complex)
- MTHFD1 (methylenetetrahydrofolate dehydrogenase, cyclohydrolase and formyltetrahydrofolate synthetase 1)
- LRPAP1 (LDL receptor related protein associated protein 1)
- RNF44 (ring finger protein 44)
- HMGN2 (high mobility group nucleosomal binding domain 2)
- TOR1B (torsin family 1 member B)
- ZNF317 (zinc finger protein 317)
- PXMP4 (peroxisomal membrane protein 4)
- INTS13 (integrator complex subunit 13)
- SYNJ2BP (synaptojanin 2 binding protein)
- VWCE (von Willebrand factor C and EGF domains)
- CAMLG (calcium modulating ligand)
- ZNF451 (zinc finger protein 451)
- RTCB (RNA 2',3'-cyclic phosphate and 5'-OH ligase)
- SCYL3 (SCY1 like pseudokinase 3)
- DBNL (drebrin like)
- ZNF487 (zinc finger protein 487)
- TSPEAR-AS2 (TSPEAR antisense RNA 2)
- FOXJ3 (forkhead box J3)
- WT1 (WT1 transcription factor)
- WDR12 (WD repeat domain 12)
